Compound: 4-Methyl-3-oxoadipate
KEGG compound C18312

[Properties]
* Formula: C7H10O5
* Exact mass: 174.0528
* Mol weight: 174.15

[Reactions]
* 4-Methyl-3-oxoadipate-enol-lactone + H2O <=> 4-Methyl-3-oxoadipate (R09226, EC 3.1.1.-)

[Pathways]
* Toluene degradation (map00623)
* Microbial metabolism in diverse environments (map01120)
* Degradation of aromatic compounds (map01220)

[Cross-references]
* PubChem: 103061494
* ChEBI: 81663
